Organism: Homo sapiens
Source: CellPhoneDB, receptor class

Members (9):
KLRB1, KLRC1, KLRC2, KLRC3, KLRD1, KLRF1, KLRF2, KLRG1, KLRK1

Category: klr